Pathway figure: Immune exclusion through the Wnt/beta-catenin pathway
Paper: WNT/β-Catenin Signaling Pathway Regulating T Cell-Inflammation in the Tumor Microenvironment. Xin Li, et al. Front Immunol. 2019;10:2293. PMC6775198, F2
Text mining of the figure suggests these Homo sapiens genes: TAM, CTNNB1, FOXP3, IL1B, CCL4, IL6

Caption: Mechanisms of immune exclusion through the Wnt/beta-catenin pathway. (i) Inhibition of the production of CCL4 in Batf3-lineage CD103+ DCs through induction of the expression of the transcriptional repressor ATF3. This in turn reduces the initiation and infiltration of CD8+ T cells. (ii) Increases in the interaction between Snail (a soluble factor and product of a Wnt-regulated gene) and TAMs, which in turn increases β-catenin activity via IL-1β. (iii) Enhanced Treg survival [modified from Pai et al. ()]. DC, dendritic cell; TAMs, tumor-associated macrophages; CCL4, C-C motif chemokine ligand 4; ATF3, activating transcription factor 3; TME, tumor microenvironment.
